# HutC regulon

Organism: Chromobacterium violaceum ATCC 12472
Source: RegPrecise 3
Regulator type: Transcription factor
Regulation mode: repressor
Size: 5 genes in 1 operons
Method: comparative genomics reconstruction; positions are relative to the first gene's start codon

Regulated operons:
Operon hutI-hutG2-hutU-CV0324-hutH
  Sites: TAAACGGTATATACAATTGG at -184 (score 4.1); TTAATTGTATATACAAATAA at -35 (score 4.7)
  hutI (CV0321): Imidazolonepropionase (EC 3.5.2.7)
  hutG2 (CV0322): Formiminoglutamase (EC 3.5.3.8)
  hutU (CV0323): Urocanate hydratase (EC 4.2.1.49)
  CV0324: hypothetical protein
  hutH (CV0325): Histidine ammonia-lyase (EC 4.3.1.3)

Biological process: Histidine utilization
Effector: cis-Urocanic acid
Regulator family: GntR/Others
Regulator locus tag: CV0320
Regulog: HutC - Various betaproteobacteria
